# Lrat, lecithin-retinol acyltransferase (phosphatidylcholine-retinol-O-acyltransferase) (Rattus norvegicus)

Lipid-related gene in the LIPID MAPS Proteome Database (LMP012689). Gene ID 64047. UniProt Q9JI61.

Alternate names: lecithin retinol acyltransferase; phosphatidylcholine--retinol O-acyltransferase; lecithin retinol acyltransferase (phosphatidylcholine--retinol O-acyltransferase);
Map Location: 2q34
EC Number: 2.3.1.135
Summary: catalyzes the transfer of the sn-1 fatty acid of phosphatidylcholine to retinol bound to a cellular retinol-binding protein; may function to divert retinol into storage during vitamin A adequacy [RGD, Feb 2006]
Catalytic Activity: Phosphatidylcholine + retinol--[cellular- retinol-binding-protein] = 2-acylglycerophosphocholine + retinyl- ester--[cellular-retinol-binding-protein].
Enzyme Regulation: Inhibited by all-trans-retinyl alpha- bromoacetate and N-boc-L-biocytinyl-11-aminoundecane chloro-methyl ketone (BACMK)
Function: Transfers the acyl group from the sn-1 position of phosphatidylcholine to all-trans retinol, producing all-trans retinyl esters. Retinyl esters are storage forms of vitamin A. LRAT plays a critical role in vision (By similarity). It provides the all-trans retinyl ester substrates for the isomerohydrolase which processes the esters into 11-cis-retinol in the retinal pigment epithelium; due to a membrane-associated alcohol dehydrogenase, 11 cis-retinol is oxidized and converted into 11- cis-retinaldehyde which is the chromophore for rhodopsin and the cone photopigments
Induction: LRAT activity is up-regulated by dietary vitamin A. Under conditions of vitamin A depletion, LRAT expression in the liver is induced by retinoic acid. {ECO:0000269 PubMed:11108736, ECO:0000269 PubMed:1885578}.
Pathway: Cofactor metabolism; retinol metabolism.
Similarity: Belongs to the H-rev107 family
Subcellular Location: Endoplasmic reticulum membrane {ECO:0000250}; Single-pass membrane protein . Rough endoplasmic reticulum . Endosome, multivesicular body . Cytoplasm, perinuclear region . Note=Present in the rough endoplasmic reticulum and multivesicular body in hepatic stellate cells. Present in the rough endoplasmic reticulum and perinuclear region in endothelial cells.
Tissue Specificity: Hepatic stellate cells and endothelial cells (at protein level). Highly expressed in adrenal gland, small intestine, testis and eye. Lower levels of expression are observed in liver, heart, lung, skin, mammary tissue and skeletal muscle
KEGG pathways: Retinol metabolism; Vitamin digestion and absorption
Reactome pathways: Disease; Diseases associated with visual transduction; Retinoid metabolism and transport; Signal Transduction; The canonical retinoid cycle in rods (twilight vision); Visual phototransduction
GO function: phosphatidylcholine-retinol O-acyltransferase activity (IDA); retinoic acid binding (IDA); retinol binding (IDA)
GO process: response to stimulus (IEA); retinoic acid metabolic process (IEP); retinol metabolic process (IDA); visual perception (IEA); vitamin A metabolic process (IDA)
GO component: integral component of membrane (IEA); intracellular membrane-bounded organelle (IDA); multivesicular body (IDA); perinuclear region of cytoplasm (IDA); rough endoplasmic reticulum (IDA)
Domains: LRAT-like domain